Organism: Homo sapiens

Regulation collected from pathway and interaction resources:
1. CREB1 (Cyclic AMP-responsive element-binding protein 1) activates [this gene product] [SPIKE; PMID 20864035]
2. Signalling regulators without a cited paper, each activates [this gene product]: AKT1 [Wang]
3. CHD4 (ATP-dependent chromatin remodeler CHD4) represses transcription of [this gene product] [Pavlidis2021; PMID 23444401]
4. FOXQ1 (Forkhead box protein Q1) induces transcription of [this gene product] [TRRUST, DoRothEA confidence D; PMID 20145154]
5. SIRT1 (NAD-dependent protein deacetylase sirtuin-1) represses transcription of [this gene product] [TRRUST; PMID 15639232]
6. Transcription factors without a cited paper, each regulates transcription of [this gene product]: E2F4 [PAZAR, RegNetwork, TRED, DoRothEA confidence A]
7. hsa-miR-138-5p targets the mRNA of [this gene product] [miRTarBase; PMID 28303002]
8. hsa-miR-30a-5p targets the mRNA of [this gene product] [miRTarBase; PMID 23758992]
9. hsa-miR-486-3p targets the mRNA of [this gene product] [miRTarBase; PMID 23593217]
10. Binding partners, no direction known: [this gene product] [BioGRID, HINT; PMID 12196208, 31467406, 36626555]; BCL6 [HINT, SPIKE; PMID 16147992, 16704730, 17145710]; NCK2 [HuRI, IntAct; PMID 25416956, 32296183]; NR2E1 [HINT, Lit-BM-17; PMID 22675500, 23975195]; NR2F1 [HINT, HPRD, Lit-BM-17; PMID 10744719, 23975195]; NR2F2 [HPRD, Lit-BM-17; PMID 10744719, 23975195]

Intercellular roles and location: intracellular

Target: BCL11A
Identifier: Q9H165
Protein name: BCL11 transcription factor A